Pathway figure: Schematic depiction of the SREBP pathway and its activation
Paper: SPRINGing off the lock: the role of SPRING in S1P activity and SREBP-regulated lipid metabolism. Ilaria Micallo, et al. Curr Opin Lipidol. 2025 Oct;36(5). PMC12419022, F1

Caption: Schematic depiction of the SREBP pathway and its activation. (Left) SREBP and Scap are retained in the ER membrane by INSIG when the ER membrane cholesterol-content is high. This limits transcription of SREBP target genes. (Right) A drop in the cholesterol content of the ER membrane leads to release of INSIG from the SREBP-Scap complex, and to COPII-mediated anterograde transport of the complex to the Golgi. In the Golgi, SREBP undergoes sequential cleavage by S1P, a step licensed by SPRING, and by S2P. The released transcriptionally competent N-terminal domain translocates to the nucleus where it activates the transcription of SRE-containing genes
